Organism: Cryptococcus deneoformans (strain JEC21 / ATCC MYA-565) (Cryptococcus neoformans var. neoformans serotype D)

Sub-pathway: L-ornithine and N-acetyl-L-glutamate from L-glutamate and N(2)-acetyl-L-ornithine (cyclic)
Step 1 of 1: Arginine biosynthesis bifunctional protein ArgJ, mitochondrial, gene CND03570, UniProt P0CM20, EC 2.3.1.35, 2.3.1.1
  N(2)-acetyl-L-ornithine + L-glutamate = N-acetyl-L-glutamate + L-ornithine [RHEA:15349]
  L-glutamate + acetyl-CoA = N-acetyl-L-glutamate + CoA + H(+) [RHEA:24292]
  Location: Mitochondrion matrix
  Function: Catalyzes two activities which are involved in the cyclic version of arginine biosynthesis: the synthesis of acetylglutamate from glutamate and acetyl-CoA, and of ornithine by transacetylation between acetylornithine and glutamate.
  Evidence for the pathway: by sequence model

Sub-pathway: N(2)-acetyl-L-ornithine from L-glutamate
Step 1 of 4: Amino-acid acetyltransferase, mitochondrial, gene ARG2 (CNC04430), UniProt P0CM18, EC 2.3.1.1
  L-glutamate + acetyl-CoA = N-acetyl-L-glutamate + CoA + H(+) [RHEA:24292]
  Location: Mitochondrion
  Function: N-acetylglutamate synthase involved in arginine biosynthesis.
Step 1 of 4: Arginine biosynthesis bifunctional protein ArgJ, mitochondrial, gene CND03570, UniProt P0CM20, EC 2.3.1.35, 2.3.1.1
  N(2)-acetyl-L-ornithine + L-glutamate = N-acetyl-L-glutamate + L-ornithine [RHEA:15349]
  L-glutamate + acetyl-CoA = N-acetyl-L-glutamate + CoA + H(+) [RHEA:24292]
  Location: Mitochondrion matrix
  Function: Catalyzes two activities which are involved in the cyclic version of arginine biosynthesis: the synthesis of acetylglutamate from glutamate and acetyl-CoA, and of ornithine by transacetylation between acetylornithine and glutamate.
  Evidence for the pathway: by sequence model

Pathway: L-arginine biosynthesis (amino-acid biosynthesis) in Cryptococcus deneoformans (strain JEC21 / ATCC MYA-565) (Cryptococcus neoformans var. neoformans serotype D).
